Automatic matches of the figure's words to Homo sapiens gene names (unchecked): RAB1B, RAC1, RAF1, RHOA

Caption: Effects of downregulation of miR-135a on RAB1B and the RAS signaling pathway in NSCLC cell progression. Downregulation of miR-135a increased the expression of downstream target gene RAB1B and RAS pathway members, thereby promoting proliferation and invasion/metastasis of NSCLC.
Paper: MiR-135a inhibits non-small cell lung cancer progression by suppressing RAB1B expression and the RAS pathway. Ye Tian, et al. Aging (Albany NY). 2020 Jul 31;12(14):14480-14489. PMC7425451, F5
Pathway figure: Downregulation of miR-135a on RAB1B and the RAS signaling pathway in NSCLC cell progression
